ABF4 regulon (part 1 of 2)
Arabidopsis thaliana, PlantRegMap

Regulator gene: AT3G19290, ABRE binding factor 4

Targets (818):
- AT1G01225, NC domain-containing protein-like protein: ChIP-seq (seedling)
- CNX3 (AT1G01290), cofactor of nitrate reductase and xanthine dehydrogenase 3: ChIP-seq (seedling)
- AT1G01448, ncRNA: ChIP-seq (seedling)
- ARK2 (AT1G01950), armadillo repeat kinesin 2: ChIP-seq (seedling)
- AT1G02260, Divalent ion symporter: ChIP-seq (seedling)
- IMPA-6 (AT1G02690), importin alpha isoform 6: ChIP-seq (seedling)
- AT1G03200, uncharacterized protein: ChIP-seq (seedling)
- AT1G03270, CBS domain protein with a domain protein (DUF21): ChIP-seq (seedling)
- ATDUF1 (AT1G03300), agenet domain protein (DOMAIN OF UNKNOWN FUNCTION 724 1): ChIP-seq (seedling)
- DBE1 (AT1G03310), debranching enzyme 1: ChIP-seq (seedling)
- AT1G03370, C2 calcium/lipid-binding and GRAM domain containing protein: ChIP-seq (seedling)
- AT1G03400, 2-oxoglutarate (2OG) and Fe(II)-dependent oxygenase superfamily protein: ChIP-seq (seedling)
- AT1G03510, Tetratricopeptide repeat (TPR)-like superfamily protein: ChIP-seq (seedling)
- NAF1 (AT1G03530), nuclear assembly factor 1: ChIP-seq (seedling)
- AT1G03540, Pentatricopeptide repeat (PPR-like) superfamily protein: ChIP-seq (seedling)
- AT1G04420, NAD(P)-linked oxidoreductase superfamily protein: ChIP-seq (seedling)
- AT1G04425, ncRNA: ChIP-seq (seedling)
- AT1G04560, AWPM-19-like family protein: ChIP-seq (seedling)
- AT1G05120, Helicase protein with RING/U-box domain-containing protein: ChIP-seq (seedling)
- AT1G05440, C-8 sterol isomerase: ChIP-seq (seedling)
- AT1G05860, INO80 complex subunit D-like protein: ChIP-seq (seedling)
- ORA59 (AT1G06160), octadecanoid-responsive AP2/ERF 59: ChIP-seq (seedling)
- AT1G06200, Peptidase S24/S26A/S26B/S26C family protein: ChIP-seq (seedling)
- AT1G06360, Fatty acid desaturase family protein: ChIP-seq (seedling)
- EXO70B2 (AT1G07000), exocyst subunit exo70 family protein B2: ChIP-seq (seedling)
- SLP1 (AT1G07010), Calcineurin-like metallo-phosphoesterase superfamily protein: ChIP-seq (seedling)
- RPL4 (AT1G07320), ribosomal protein L4: ChIP-seq (seedling)
- AT1G07500, uncharacterized protein: ChIP-seq (seedling)
- ftsh10 (AT1G07510), FTSH protease 10: ChIP-seq (seedling)
- AT1G07560, Leucine-rich repeat protein kinase family protein: ChIP-seq (seedling)
- AT1G07830, ribosomal protein L29 family protein: ChIP-seq (seedling)
- AT1G08210, Eukaryotic aspartyl protease family protein: ChIP-seq (seedling)
- AT1G08315, ARM repeat superfamily protein: ChIP-seq (seedling)
- EDR1 (AT1G08720), Protein kinase superfamily protein: ChIP-seq (seedling)
- AT1G09740, Adenine nucleotide alpha hydrolases-like superfamily protein: ChIP-seq (seedling)
- AT1G10095, Protein prenylyltransferase superfamily protein: ChIP-seq (seedling)
- FRS11 (AT1G10240), FAR1-related sequence 11: ChIP-seq (seedling)
- GRP23 (AT1G10270), glutamine-rich protein 23: ChIP-seq (seedling)
- ARR4 (AT1G10470), response regulator 4: ChIP-seq (seedling)
- AT1G11070, hydroxyproline-rich glycoprotein family protein: ChIP-seq (seedling)
- AT1G11160, Transducin/WD40 repeat-like superfamily protein: ChIP-seq (seedling)
- AT1G11630, Tetratricopeptide repeat (TPR)-like superfamily protein: ChIP-seq (seedling)
- RBP45B (AT1G11650), RNA-binding (RRM/RBD/RNP motifs) family protein: ChIP-seq (seedling)
- AT1G11785, uncharacterized protein: ChIP-seq (seedling)
- NRT1.1 (AT1G12110), nitrate transporter 1.1: ChIP-seq (seedling)
- AT1G12300, Tetratricopeptide repeat (TPR)-like superfamily protein: ChIP-seq (seedling)
- AT1G12650, rRNA biogenesis RRP36-like protein: ChIP-seq (seedling)
- RPF1 (AT1G12700), RNA processing FACTOR: ChIP-seq (seedling)
- AT1G12830, nucleolin: ChIP-seq (seedling)
- DET3 (AT1G12840), vacuolar ATP synthase subunit C (VATC) / V-ATPase C subunit / vacuolar proton pump C subunit (DET3): ChIP-seq (seedling)
- GAPA-2 (AT1G12900), glyceraldehyde 3-phosphate dehydrogenase A subunit 2: ChIP-seq (seedling)
- CYP71B29 (AT1G13100), cytochrome P450, family 71, subfamily B, polypeptide 29: ChIP-seq (seedling)
- ST4C (AT1G13430), sulfotransferase 4C: ChIP-seq (seedling)
- QUL1 (AT1G13860), QUASIMODO2 LIKE 1: ChIP-seq (seedling)
- DRL1 (AT1G13870), KTI12-like, chromatin associated protein: ChIP-seq (seedling)
- AT1G14060, GCK domain-containing protein: ChIP-seq (seedling)
- AT1G14070: ChIP-seq (seedling)
- AT1G14185, Glucose-methanol-choline (GMC) oxidoreductase family protein: ChIP-seq (seedling)
- AT1G14270, CAAX amino terminal protease family protein: ChIP-seq (seedling)
- PKS2 (AT1G14280), phytochrome kinase substrate 2: ChIP-seq (seedling)
- RDR1 (AT1G14790), RNA-dependent RNA polymerase 1: ChIP-seq (seedling)
- HMGA (AT1G14900), high mobility group A: ChIP-seq (seedling)
- AT1G15010, mediator of RNA polymerase II transcription subunit: ChIP-seq (seedling)
- AT1G15230, uncharacterized protein: ChIP-seq (seedling)
- AT1G15250, Zinc-binding ribosomal protein family protein: ChIP-seq (seedling)
- AT1G15350, DUF4050 family protein: ChIP-seq (seedling)
- ADAP (AT1G16060), ARIA-interacting double AP2 domain protein: ChIP-seq (seedling)
- PAB1 (AT1G16470), poly(A) binding protein 1: ChIP-seq (seedling)
- AT1G16870, mitochondrial 28S ribosomal protein S29-like protein: ChIP-seq (seedling)
- RABA1b (AT1G16920), RAB GTPase homolog A1B: ChIP-seq (seedling)
- FUG1 (AT1G17220), Translation initiation factor 2, small GTP-binding protein: ChIP-seq (seedling)
- AT1G17345, SAUR-like auxin-responsive protein family: ChIP-seq (seedling)
- TRFL3 (AT1G17460), TRF-like 3: ChIP-seq (seedling)
- AT1G17620, Late embryogenesis abundant (LEA) hydroxyproline-rich glycoprotein family: ChIP-seq (seedling)
- AT1G17850, Rhodanese/Cell cycle control phosphatase superfamily protein: ChIP-seq (seedling)
- AT1G17860, Kunitz family trypsin and protease inhibitor protein: ChIP-seq (seedling)
- GER2 (AT1G17890), NAD(P)-binding Rossmann-fold superfamily protein: ChIP-seq (seedling)
- AT1G17970, RING/U-box superfamily protein: ChIP-seq (seedling)
- AT1G18090, 5'-3' exonuclease family protein: ChIP-seq (seedling)
- AT1G18310, glycosyl hydrolase family 81 protein: ChIP-seq (seedling)
- AT1G18320, Mitochondrial import inner membrane translocase subunit Tim17/Tim22/Tim23 family protein: ChIP-seq (seedling)
- AT1G18382, ncRNA: ChIP-seq (seedling)
- AT1G18415, ncRNA: ChIP-seq (seedling)
- AT1G18440, Peptidyl-tRNA hydrolase family protein: ChIP-seq (seedling)
- AT1G18940, Nodulin-like / Major Facilitator Superfamily protein: ChIP-seq (seedling)
- AT1G19320, Pathogenesis-related thaumatin superfamily protein: ChIP-seq (seedling)
- TUB5 (AT1G20010), tubulin beta-5 chain: ChIP-seq (seedling)
- AT1G20225, Thioredoxin superfamily protein: ChIP-seq (seedling)
- AT1G20270, 2-oxoglutarate (2OG) and Fe(II)-dependent oxygenase superfamily protein: ChIP-seq (seedling)
- AT1G20490, AMP-dependent synthetase and ligase family protein: ChIP-seq (seedling)
- OPCL1 (AT1G20510), OPC-8:0 CoA ligase1: ChIP-seq (seedling)
- AT1G20515, ncRNA: ChIP-seq (seedling)
- AT1G20691, ncRNA: ChIP-seq (seedling)
- AT1G20816, outer envelope pore-like protein: ChIP-seq (seedling)
- MCD1 (AT1G20830), multiple chloroplast division site 1: ChIP-seq (seedling)
- CDKB2;2 (AT1G20930), cyclin-dependent kinase B2;2: ChIP-seq (seedling)
- AT1G21380, Target of Myb protein 1: ChIP-seq (seedling)
- AT1G21395, uncharacterized protein: ChIP-seq (seedling)
- EMB1968 (AT1G21690), ATPase family associated with various cellular activities (AAA): ChIP-seq (seedling)
- ZYP1a (AT1G22260), Myosin heavy chain-related protein: ChIP-seq (seedling)
- UGT85A5 (AT1G22370), UDP-glucosyl transferase 85A5: ChIP-seq (seedling)
- AT1G22520, MICOS complex subunit Mic10-like protein (DUF543): ChIP-seq (seedling)
- ARF1 (AT1G23490), ADP-ribosylation factor 1: ChIP-seq (seedling)
- SRO2 (AT1G23550), uncharacterized protein: ChIP-seq (seedling)
- SPDS1 (AT1G23820), spermidine synthase: ChIP-seq (seedling)
- DCP5 (AT1G26110), decapping 5: ChIP-seq (seedling)
- AT1G26420, FAD-binding Berberine family protein: ChIP-seq (seedling)
- AT1G26900, Pentatricopeptide repeat (PPR) superfamily protein: ChIP-seq (seedling)
- RPL10B (AT1G26910), Ribosomal protein L16p/L10e family protein: ChIP-seq (seedling)
- AT1G27000, GRIP/coiled-coil protein, putative (DUF1664): ChIP-seq (seedling)
- AT1G27480, alpha/beta-Hydrolases superfamily protein: ChIP-seq (seedling)
- AT1G27520, Glycosyl hydrolase family 47 protein: ChIP-seq (seedling)
- STZ (AT1G27730), salt tolerance zinc finger: ChIP-seq (seedling)
- AT1G27990, uncharacterized protein: ChIP-seq (seedling)
- AT1G28640, GDSL-like Lipase/Acylhydrolase superfamily protein: ChIP-seq (seedling)
- AT1G29025, Calcium-binding EF-hand family protein: ChIP-seq (seedling)
- AT1G29500, SAUR-like auxin-responsive protein family: ChIP-seq (seedling)
- AT1G29640, senescence regulator (Protein of unknown function, DUF584): ChIP-seq (seedling)
- AT1G29820, Magnesium transporter CorA-like family protein: ChIP-seq (seedling)
- CAB1 (AT1G29930), chlorophyll A/B binding protein 1: ChIP-seq (seedling)
- AT1G30260, galactosyltransferase family protein: ChIP-seq (seedling)
- AT1G30660, nucleic acid binding protein: ChIP-seq (seedling)
- AT1G30860, RING/U-box superfamily protein: ChIP-seq (seedling)
- AT1G31410, putrescine-binding periplasmic protein-like protein: ChIP-seq (seedling)
- AT1G31440, SH3 domain-containing protein: ChIP-seq (seedling)
- AT1G31750, proline-rich family protein: ChIP-seq (seedling)
- PUT1 (AT1G31820), Amino acid permease family protein: ChIP-seq (seedling)
- AT1G33360, ATP-dependent Clp protease: ChIP-seq (seedling)
- AT1G33480, RING/U-box superfamily protein: ChIP-seq (seedling)
- AT1G34420, leucine-rich repeat transmembrane protein kinase family protein: ChIP-seq (seedling)
- AT1G34640, peptidase: ChIP-seq (seedling)
- ACC2 (AT1G36180), acetyl-CoA carboxylase 2: ChIP-seq (seedling)
- SHM7 (AT1G36370), serine hydroxymethyltransferase 7: ChIP-seq (seedling)
- GA20OX5 (AT1G44090), gibberellin 20-oxidase 5: ChIP-seq (seedling)
- CYCA1;1 (AT1G44110), Cyclin A1;1: ChIP-seq (seedling)
- AT1G44160, HSP40/DnaJ peptide-binding protein: ChIP-seq (seedling)
- ILL6 (AT1G44350), IAA-amino acid hydrolase ILR1-like 6: ChIP-seq (seedling)
- AT1G44608, uncharacterized protein: ChIP-seq (seedling)
- AT1G44820, Peptidase M20/M25/M40 family protein: ChIP-seq (seedling)
- AT1G44830, Integrase-type DNA-binding superfamily protein: ChIP-seq (seedling)
- AT1G47480, alpha/beta-Hydrolases superfamily protein: ChIP-seq (seedling)
- 5PTASE11 (AT1G47510), inositol polyphosphate 5-phosphatase 11: ChIP-seq (seedling)
- SEC3A (AT1G47550), exocyst complex component sec3A: ChIP-seq (seedling)
- AT1G47970, nucleolin: ChIP-seq (seedling)
- AT1G47980, desiccation-like protein: ChIP-seq (seedling)
- PER1 (AT1G48130), 1-cysteine peroxiredoxin 1: ChIP-seq (seedling)
- NPSN12 (AT1G48240), Putative plant snare 12: ChIP-seq (seedling)
- AT1G48540, Outer arm dynein light chain 1 protein: ChIP-seq (seedling)
- GH9C1 (AT1G48930), glycosyl hydrolase 9C1: ChIP-seq (seedling)
- AT1G49230, RING/U-box superfamily protein: ChIP-seq (seedling)
- AT1G49580, Calcium-dependent protein kinase (CDPK) family protein: ChIP-seq (seedling)
- AT1G50270, Pentatricopeptide repeat (PPR) superfamily protein: ChIP-seq (seedling)
- GDC1 (AT1G50900), Ankyrin repeat family protein: ChIP-seq (seedling)
- AT1G52100, Mannose-binding lectin superfamily protein: ChIP-seq (seedling)
- AT1G52342, uncharacterized protein: ChIP-seq (seedling)
- LEA7 (AT1G52690), Late embryogenesis abundant protein (LEA) family protein: ChIP-seq (seedling)
- AT1G53025, Ubiquitin-conjugating enzyme family protein: ChIP-seq (seedling)
- AT1G53790, F-box and associated interaction domains-containing protein: ChIP-seq (seedling)
- AT1G53800, muscle M-line assembly protein: ChIP-seq (seedling)
- AT1G54050, HSP20-like chaperones superfamily protein: ChIP-seq (seedling)
- ASIL1 (AT1G54060), 6B-interacting protein 1-like 1: ChIP-seq (seedling)
- MED9 (AT1G55080), mediator of RNA polymerase II transcription subunit-like protein: ChIP-seq (seedling)
- AT1G55820, lysine-specific demethylase, putative (DUF1296): ChIP-seq (seedling)
- AT1G56000, FAD/NAD(P)-binding oxidoreductase family protein: ChIP-seq (seedling)
- AT1G56045, Ribosomal protein L41 family: ChIP-seq (seedling)
- AT1G56140, Leucine-rich repeat transmembrane protein kinase: ChIP-seq (seedling)
- MSL3 (AT1G58200), MSCS-like 3: ChIP-seq (seedling)
- HEMA1 (AT1G58290), Glutamyl-tRNA reductase family protein: ChIP-seq (seedling)
- XF1 (AT1G58440), FAD/NAD(P)-binding oxidoreductase family protein: ChIP-seq (seedling)
- PEN3 (AT1G59870), ABC-2 and Plant PDR ABC-type transporter family protein: ChIP-seq (seedling)
- AT1G59950, NAD(P)-linked oxidoreductase superfamily protein: ChIP-seq (seedling)
- AT1G60200, splicing factor PWI domain-containing protein / RNA recognition motif (RRM)-containing protein: ChIP-seq (seedling)
- BGLU6 (AT1G60270), beta glucosidase 6: ChIP-seq (seedling)
- AT1G60970, SNARE-like superfamily protein: ChIP-seq (seedling)
- NAC025 (AT1G61110), NAC domain containing protein 25: ChIP-seq (seedling)
- AT1G61660, basic helix-loop-helix (bHLH) DNA-binding superfamily protein: ChIP-seq (seedling)
- AT1G61667, serine protease, putative (Protein of unknown function, DUF538): ChIP-seq (seedling)
- AT1G62030, Cysteine/Histidine-rich C1 domain family protein: ChIP-seq (seedling)
- AT1G62590, pentatricopeptide (PPR) repeat-containing protein: ChIP-seq (seedling)
- ASP4 (AT1G62800), aspartate aminotransferase 4: ChIP-seq (seedling)
- ROH1 (AT1G63930), uncharacterized protein: ChIP-seq (seedling)
- AT1G64020, Serine protease inhibitor (SERPIN) family protein: ChIP-seq (seedling)
- AT1G64180, intracellular protein transport protein USO1-like protein: ChIP-seq (seedling)
- VHA-E3 (AT1G64200), vacuolar H+-ATPase subunit E isoform 3: ChIP-seq (seedling)
- ENODL8 (AT1G64640), early nodulin-like protein 8: ChIP-seq (seedling)
- AT1G64680, beta-carotene isomerase D27: ChIP-seq (seedling)
- AT1G64710, GroES-like zinc-binding alcohol dehydrogenase family protein: ChIP-seq (seedling)
- PHE1 (AT1G65330), MADS-box transcription factor family protein: ChIP-seq (seedling)
- GTB1 (AT1G65440), global transcription factor group B1: ChIP-seq (seedling)
- MYB20 (AT1G66230), myb domain protein 20: ChIP-seq (seedling)
- TRM22 (AT1G67040), DnaA initiator-associating protein: ChIP-seq (seedling)
- LOX6 (AT1G67560), PLAT/LH2 domain-containing lipoxygenase family protein: ChIP-seq (seedling)
- AT1G67856, RING/U-box superfamily protein: ChIP-seq (seedling)
- KCS6 (AT1G68530), 3-ketoacyl-CoA synthase 6: ChIP-seq (seedling)
- AT1G68875, uncharacterized protein: ChIP-seq (seedling)
- bZIP (AT1G68880), basic leucine-zipper 8: ChIP-seq (seedling)
- AGL94 (AT1G69540), AGAMOUS-like 94: ChIP-seq (seedling)
- FH8 (AT1G70140), formin 8: ChIP-seq (seedling)
- AT1G70160, zinc finger MYND domain protein: ChIP-seq (seedling)
- AOAT2 (AT1G70580), alanine-2-oxoglutarate aminotransferase 2: ChIP-seq (seedling)
- AT1G70600, Ribosomal protein L18e/L15 superfamily protein: ChIP-seq (seedling)
- AT1G70780, uncharacterized protein: ChIP-seq (seedling)
- AT1G70782: ChIP-seq (seedling)
- HB18 (AT1G70920), homeobox-leucine zipper protein 18: ChIP-seq (seedling)
- AT1G70950, TPX2 (targeting protein for Xklp2) protein family: ChIP-seq (seedling)
- PDE338 (AT1G71720), Nucleic acid-binding proteins superfamily: ChIP-seq (seedling)
- AT1G73860, P-loop containing nucleoside triphosphate hydrolases superfamily protein: ChIP-seq (seedling)
- MYB122 (AT1G74080), myb domain protein 122: ChIP-seq (seedling)
- AT1G74120, Mitochondrial transcription termination factor family protein: ChIP-seq (seedling)
- AT1G74130, Rhomboid-related intramembrane serine protease family protein: ChIP-seq (seedling)
- HSP101 (AT1G74310), heat shock protein 101: ChIP-seq (seedling)
- AT1G74320, Protein kinase superfamily protein: ChIP-seq (seedling)
- AT1G74470, Pyridine nucleotide-disulfide oxidoreductase family protein: ChIP-seq (seedling)
- AT1G75200, flavodoxin family protein / radical SAM domain-containing protein: ChIP-seq (seedling)
- AT1G75580, SAUR-like auxin-responsive protein family: ChIP-seq (seedling)
- AT1G75600, Histone superfamily protein: ChIP-seq (seedling)
- AT1G76020, Thioredoxin superfamily protein: ChIP-seq (seedling)
- ECH2 (AT1G76150), enoyl-CoA hydratase 2: ChIP-seq (seedling)
- AT1G76220, hypothetical protein (DUF241): ChIP-seq (seedling)
- AT1G76570, Chlorophyll A-B binding family protein: ChIP-seq (seedling)
- COG0212 (AT1G76730), NagB/RpiA/CoA transferase-like superfamily protein: ChIP-seq (seedling)
- AT1G76740, uncharacterized protein: ChIP-seq (seedling)
- CYCA1;2 (AT1G77390), CYCLIN A1;2: ChIP-seq (seedling)
- AT1G77660, Histone H3 K4-specific methyltransferase SET7/9 family protein: ChIP-seq (seedling)
- AT1G78410, VQ motif-containing protein: ChIP-seq (seedling)
- AT1G78480, Prenyltransferase family protein: ChIP-seq (seedling)
- MC7 (AT1G79310), metacaspase 7: ChIP-seq (seedling)
- EMB1135 (AT1G79350), RING/FYVE/PHD zinc finger superfamily protein: ChIP-seq (seedling)
- ALIS5 (AT1G79450), ALA-interacting subunit 5: ChIP-seq (seedling)
- ENODL7 (AT1G79800), early nodulin-like protein 7: ChIP-seq (seedling)
- PTAC17 (AT1G80480), plastid transcriptionally active 17: ChIP-seq (seedling)
- ABCG7 (AT2G01320), ABC-2 type transporter family protein: ChIP-seq (seedling)
- AT2G01720, Ribophorin I: ChIP-seq (seedling)
- PAP7 (AT2G01880), purple acid phosphatase 7: ChIP-seq (seedling)
- LCR69 (AT2G02100), low-molecular-weight cysteine-rich 69: ChIP-seq (seedling)
- PP2-B10 (AT2G02360), phloem protein 2-B10: ChIP-seq (seedling)
- AT2G02370, SNARE associated Golgi protein family: ChIP-seq (seedling)
- AT2G02680, Cysteine/Histidine-rich C1 domain family protein: ChIP-seq (seedling)
- SPP (AT2G03120), signal peptide peptidase: ChIP-seq (seedling)
- AT2G04080, MATE efflux family protein: ChIP-seq (seedling)
- ZAP1 (AT2G04880), zinc-dependent activator protein-1: ChIP-seq (seedling)
- AT2G05185, uncharacterized protein: ChIP-seq (seedling)
- GRP3S (AT2G05380), glycine-rich protein 3 short isoform: ChIP-seq (seedling)
- XTH4 (AT2G06850), xyloglucan endotransglucosylase/hydrolase 4: ChIP-seq (seedling)
- CALS5 (AT2G13680), callose synthase 5: ChIP-seq (seedling)
- AT2G15695, peptide methionine sulfoxide reductase (Protein of unknown function DUF829, transmembrane 53): ChIP-seq (seedling)
- SQN (AT2G15790), peptidyl-prolyl cis-trans isomerase / cyclophilin-40 (CYP40) / rotamase: ChIP-seq (seedling)
- MEE14 (AT2G15890), maternal effect embryo arrest 14: ChIP-seq (seedling)
- PIRL5 (AT2G17440), plant intracellular ras group-related LRR 5: ChIP-seq (seedling)
- AT2G17600, Cysteine/Histidine-rich C1 domain family protein: ChIP-seq (seedling)
- TAF14 (AT2G18000), TBP-associated factor 14: ChIP-seq (seedling)
- AT2G18690, uncharacterized protein: ChIP-seq (seedling)
- AT2G18770, P-loop containing nucleoside triphosphate hydrolases superfamily protein: ChIP-seq (seedling)
- AT2G19320, uncharacterized protein: ChIP-seq (seedling)
- AT2G19650, Cysteine/Histidine-rich C1 domain family protein: ChIP-seq (seedling)
- PRF5 (AT2G19770), profilin 5: ChIP-seq (seedling)
- NADP-ME1 (AT2G19900), NADP-malic enzyme 1: ChIP-seq (seedling)
- AT2G20142, Toll-Interleukin-Resistance (TIR) domain family protein: ChIP-seq (seedling)
- AT2G20940, transmembrane protein, putative (DUF1279): ChIP-seq (seedling)
- AT2G20950, phospholipase-like protein (PEARLI 4) family protein: ChIP-seq (seedling)
- LEA (AT2G21490), dehydrin LEA: ChIP-seq (seedling)
- AT2G21500, RING/U-box superfamily protein: ChIP-seq (seedling)
- AT2G21510, DNAJ heat shock N-terminal domain-containing protein: ChIP-seq (seedling)
- SKIP6 (AT2G21950), SKP1 interacting partner 6: ChIP-seq (seedling)
- SNRK2.9 (AT2G23030), SNF1-related protein kinase 2.9: ChIP-seq (seedling)
- CYP96A1 (AT2G23180), cytochrome P450, family 96, subfamily A, polypeptide 1: ChIP-seq (seedling)
- AtMT4b (AT2G23240), Plant EC metallothionein-like protein, family 15: ChIP-seq (seedling)
- AT2G23370, cyclin delta-3: ChIP-seq (seedling)
- CLF (AT2G23380), SET domain-containing protein: ChIP-seq (seedling)
- ACL (AT2G23600), acetone-cyanohydrin lyase: ChIP-seq (seedling)
- AT2G23690, HTH-type transcriptional regulator: ChIP-seq (seedling)
- LYK4 (AT2G23770), protein kinase family protein / peptidoglycan-binding LysM domain-containing protein: ChIP-seq (seedling)
- AT2G24395, chaperone protein dnaJ-like protein: ChIP-seq (seedling)
- AT2G24800, Peroxidase superfamily protein: ChIP-seq (seedling)
- AT2G25150, HXXXD-type acyl-transferase family protein: ChIP-seq (seedling)
- ftsh4 (AT2G26140), FTSH protease 4: ChIP-seq (seedling)
- PID2 (AT2G26700), AGC (cAMP-dependent, cGMP-dependent and protein kinase C) kinase family protein: ChIP-seq (seedling)
- SCAB1 (AT2G26770), plectin-like protein: ChIP-seq (seedling)
- CYP705A9 (AT2G27010), cytochrome P450, family 705, subfamily A, polypeptide 9: ChIP-seq (seedling)
- FRU (AT2G28160), FER-like regulator of iron uptake: ChIP-seq (seedling)
- AT2G28330, uncharacterized protein: ChIP-seq (seedling)
- HAI3 (AT2G29380), highly ABA-induced PP2C protein 3: ChIP-seq (seedling)
- WRKY25 (AT2G30250), WRKY DNA-binding protein 25: ChIP-seq (seedling)
- LGT5 (AT2G30575), los glycosyltransferase 5: ChIP-seq (seedling)
- PSBP-2 (AT2G30790), photosystem II subunit P-2: ChIP-seq (seedling)
- AT2G30930, uncharacterized protein: ChIP-seq (seedling)
- AT2G30945, ncRNA: ChIP-seq (seedling)
- CDT1A (AT2G31270), CDT1-like protein A: ChIP-seq (seedling)
- ATX1 (AT2G31650), homolog of anti-oxidant 1: ChIP-seq (seedling)
- AT2G31800, Integrin-linked protein kinase family: ChIP-seq (seedling)
- AT2G31985, lipoprotein (DUF1264): ChIP-seq (seedling)
- PUR ALPHA-1 (AT2G32080), purin-rich alpha 1: ChIP-seq (seedling)
- EMB2795 (AT2G32590), condensin complex subunit: ChIP-seq (seedling)
- AT2G32650, RmlC-like cupins superfamily protein: ChIP-seq (seedling)
- SUMO5 (AT2G32765), small ubiquitinrelated modifier 5: ChIP-seq (seedling)
- COP1 (AT2G32950), Transducin/WD40 repeat-like superfamily protein: ChIP-seq (seedling)
- AT2G33845, Nucleic acid-binding, OB-fold-like protein: ChIP-seq (seedling)
- AT2G33847, uncharacterized protein: ChIP-seq (seedling)
- PID (AT2G34650), Protein kinase superfamily protein: ChIP-seq (seedling)
- AT2G35040, AICARFT/IMPCHase bienzyme family protein: ChIP-seq (seedling)
- AT2G35050, kinase superfamily with octicosapeptide/Phox/Bem1p domain-containing protein: ChIP-seq (seedling)
- IKU1 (AT2G35230), VQ motif-containing protein: ChIP-seq (seedling)
- bZIP16 (AT2G35530), basic region/leucine zipper transcription factor 16: ChIP-seq (seedling)
- AT2G35540, DNAJ heat shock N-terminal domain-containing protein: ChIP-seq (seedling)
- AT2G35585, cystic fibrosis transmembrane conductance regulator: ChIP-seq (seedling)
- AT2G35760, Uncharacterized protein family (UPF0497): ChIP-seq (seedling)
- PUB23 (AT2G35930), plant U-box 23: ChIP-seq (seedling)
- AT2G36200, P-loop containing nucleoside triphosphate hydrolases superfamily protein: ChIP-seq (seedling)
- AT2G36220, uncharacterized protein: ChIP-seq (seedling)
- AT2G36350, Protein kinase superfamily protein: ChIP-seq (seedling)
- ECP63 (AT2G36640), embryonic cell protein 63: ChIP-seq (seedling)
- MAT3 (AT2G36880), methionine adenosyltransferase 3: ChIP-seq (seedling)
- AT2G36950, Heavy metal transport/detoxification superfamily protein: ChIP-seq (seedling)
- AT2G37290, Ypt/Rab-GAP domain of gyp1p superfamily protein: ChIP-seq (seedling)
- AT2G37670, Transducin/WD40 repeat-like superfamily protein: ChIP-seq (seedling)
- PHT4;2 (AT2G38060), phosphate transporter 4;2: ChIP-seq (seedling)
- PRA1.B4 (AT2G38360), prenylated RAB acceptor 1.B4: ChIP-seq (seedling)
- AT2G38790, uncharacterized protein: ChIP-seq (seedling)
- AT2G38800, Plant calmodulin-binding protein-like protein: ChIP-seq (seedling)
- AT2G38920, SPX (SYG1/Pho81/XPR1) domain-containing protein / zinc finger (C3HC4-type RING finger) protein-like protein: ChIP-seq (seedling)
- AT2G39260, regulator of nonsense transcripts UPF2: ChIP-seq (seedling)
- AT2G39280, Ypt/Rab-GAP domain of gyp1p superfamily protein: ChIP-seq (seedling)
- PGP1 (AT2G39290), phosphatidylglycerolphosphate synthase 1: ChIP-seq (seedling)
- HOS1 (AT2G39810), ubiquitin-protein ligase: ChIP-seq (seedling)
- MYB25 (AT2G39880), myb domain protein 25: ChIP-seq (seedling)
- CZF1 (AT2G40140), zinc finger (CCCH-type) family protein: ChIP-seq (seedling)
- DREB2C (AT2G40340), Integrase-type DNA-binding superfamily protein: ChIP-seq (seedling)
- HEME2 (AT2G40490), Uroporphyrinogen decarboxylase: ChIP-seq (seedling)
- ETG1 (AT2G40550), E2F target protein 1 (ETG1): ChIP-seq (seedling)
- AT2G40800, import inner membrane translocase subunit: ChIP-seq (seedling)
- ATG18C (AT2G40810), autophagy-like protein: ChIP-seq (seedling)
- AT2G41090, Calcium-binding EF-hand family protein: ChIP-seq (seedling)
- AT2G41250, Haloacid dehalogenase-like hydrolase (HAD) superfamily protein: ChIP-seq (seedling)
- AUG1 (AT2G41350), HAUS augmin-like complex subunit: ChIP-seq (seedling)
- AT2G41790, Insulinase (Peptidase family M16) family protein: ChIP-seq (seedling)
- AT2G41990, late embryogenesis abundant protein: ChIP-seq (seedling)
- BRIZ1 (AT2G42160), zinc finger (ubiquitin-hydrolase) domain-containing protein: ChIP-seq (seedling)
- AT2G42190, rho GTPase-activating gacO-like protein: ChIP-seq (seedling)
- BZIP34 (AT2G42380), Basic-leucine zipper (bZIP) transcription factor family protein: ChIP-seq (seedling)
- AT2G42490, Copper amine oxidase family protein: ChIP-seq (seedling)
- AT2G42560, late embryogenesis abundant domain-containing protein / LEA domain-containing protein: ChIP-seq (seedling)
- AT2G44380, Cysteine/Histidine-rich C1 domain family protein: ChIP-seq (seedling)
- EML4 (AT2G44440), Emsy N Terminus (ENT) domain-containing protein: ChIP-seq (seedling)
- EMB2766 (AT2G45000), structural constituent of nuclear pore: ChIP-seq (seedling)
- FLA8 (AT2G45470), FASCICLIN-like arabinogalactan protein 8: ChIP-seq (seedling)
- CYP76C2 (AT2G45570), cytochrome P450, family 76, subfamily C, polypeptide 2: ChIP-seq (seedling)
- SSE1 (AT2G45690), shrunken seed protein (SSE1): ChIP-seq (seedling)
- AT2G45695, Ubiquitin related modifier 1: ChIP-seq (seedling)
- AT2G45720, ARM repeat superfamily protein: ChIP-seq (seedling)
- AT2G46060, transmembrane protein-like protein: ChIP-seq (seedling)
- AT2G46160, RING/U-box superfamily protein: ChIP-seq (seedling)
- CNGC12 (AT2G46450), cyclic nucleotide-gated channel 12: ChIP-seq (seedling)
- CYP709B2 (AT2G46950), cytochrome P450, family 709, subfamily B, polypeptide 2: ChIP-seq (seedling)
- MIR408 (AT2G47015), ncRNA: ChIP-seq (seedling)
- DUF6 (AT2G47230), agenet domain protein (DOMAIN OF UNKNOWN FUNCTION 724 6): ChIP-seq (seedling)
- UPB1 (AT2G47270), transcription factor UPBEAT protein: ChIP-seq (seedling)
- AT2G47370, Calcium-dependent phosphotriesterase superfamily protein: ChIP-seq (seedling)
- GSTF8 (AT2G47730), glutathione S-transferase phi 8: ChIP-seq (seedling)
- NF-YB5 (AT2G47810), nuclear factor Y, subunit B5: ChIP-seq (seedling)
- AT2G48000, Pentatricopeptide repeat (PPR) superfamily protein: ChIP-seq (seedling)
- RKF3 (AT2G48010), receptor-like kinase in in flowers 3: ChIP-seq (seedling)
- AT3G01160, pre-rRNA-processing ESF1-like protein: ChIP-seq (seedling)
- VDAC1 (AT3G01280), voltage dependent anion channel 1: ChIP-seq (seedling)
- AT3G01520, Adenine nucleotide alpha hydrolases-like superfamily protein: ChIP-seq (seedling)
- GLCAK (AT3G01640), glucuronokinase G: ChIP-seq (seedling)
- COBL1 (AT3G02210), COBRA-like protein 1 precursor: ChIP-seq (seedling)
- SUVR4 (AT3G04380), SET-domain containing protein lysine methyltransferase family protein: ChIP-seq (seedling)
- AT3G04650, FAD/NAD(P)-binding oxidoreductase family protein: ChIP-seq (seedling)
- NEK2 (AT3G04810), NIMA-related kinase 2: ChIP-seq (seedling)
- ACP1 (AT3G05020), acyl carrier protein 1: ChIP-seq (seedling)
- AT3G05180, GDSL-like Lipase/Acylhydrolase superfamily protein: ChIP-seq (seedling)
- AT3G05260, NAD(P)-binding Rossmann-fold superfamily protein: ChIP-seq (seedling)
- NP3 (AT3G06030), NPK1-related protein kinase 3: ChIP-seq (seedling)
- AT3G06480, DEAD box RNA helicase family protein: ChIP-seq (seedling)
- AT3G06570, Galactose oxidase/kelch repeat superfamily protein: ChIP-seq (seedling)
- BCE2 (AT3G06850), 2-oxoacid dehydrogenases acyltransferase family protein: ChIP-seq (seedling)
- AT3G07000, Cysteine/Histidine-rich C1 domain family protein: ChIP-seq (seedling)
- AT3G09000, proline-rich family protein: ChIP-seq (seedling)
- Fes1A (AT3G09350): ChIP-seq (seedling)
- AT3G09490, Tetratricopeptide repeat (TPR)-like superfamily protein: ChIP-seq (seedling)
- APX2 (AT3G09640), ascorbate peroxidase 2: ChIP-seq (seedling)
- MCM8 (AT3G09660), minichromosome maintenance 8: ChIP-seq (seedling)
- AT3G09690, alpha/beta-Hydrolases superfamily protein: ChIP-seq (seedling)
- AT3G09860, actin T1-like protein: ChIP-seq (seedling)
- MDHAR (AT3G09940), monodehydroascorbate reductase: ChIP-seq (seedling)
- AT3G10090, Nucleic acid-binding, OB-fold-like protein: ChIP-seq (seedling)
- MEE67 (AT3G10110), Mitochondrial import inner membrane translocase subunit Tim17/Tim22/Tim23 family protein: ChIP-seq (seedling)
- AT3G10840, alpha/beta-Hydrolases superfamily protein: ChIP-seq (seedling)
- HST (AT3G11945), homogentisate prenyltransferase: ChIP-seq (seedling)
- TBL1 (AT3G12060), trichome birefringence-like protein (DUF828): ChIP-seq (seedling)
- AT3G12510, MADS-box family protein: ChIP-seq (seedling)
- AT3G12830, SAUR-like auxin-responsive protein family: ChIP-seq (seedling)
- AT3G12955, SAUR-like auxin-responsive protein family: ChIP-seq (seedling)
- AT3G13130, uncharacterized protein: ChIP-seq (seedling)
- ATSPO11-1 (AT3G13170), Spo11/DNA topoisomerase VI, subunit A protein: ChIP-seq (seedling)
- AT3G13224, RNA-binding (RRM/RBD/RNP motifs) family protein: ChIP-seq (seedling)
- TBP1 (AT3G13445), telomeric DNA binding protein 1: ChIP-seq (seedling)
- AT3G13672, TRAF-like superfamily protein: ChIP-seq (seedling)
- LSM1B (AT3G14080), Small nuclear ribonucleoprotein family protein: ChIP-seq (seedling)
- AT3G14140, 2-oxoglutarate-dependent dioxygenase family protein: ChIP-seq (seedling)
- AT3G14750, structural maintenance of chromosomes domain protein: ChIP-seq (seedling)
- AT3G15010, RNA-binding (RRM/RBD/RNP motifs) family protein: ChIP-seq (seedling)
- AT3G15670, Late embryogenesis abundant protein (LEA) family protein: ChIP-seq (seedling)
- AT3G16175, Thioesterase superfamily protein: ChIP-seq (seedling)
- PBP1 (AT3G16420), pinoid-binding protein 1: ChIP-seq (seedling)
- AT3G16840, P-loop containing nucleoside triphosphate hydrolases superfamily protein: ChIP-seq (seedling)
